# Mitochondrial apoptosis pathway
Organism: Homo sapiens
Source: CPAD, pathway

Members (5):
BSG, GJA1, HSPA5, PDCD5, RHOBTB2